Chenodeoxycholic Acid
Pan troglodytes, Comparative Toxicogenomics Database, MeSH D002635

Interactions in context:
- Chenodeoxycholic Acid promotes the reaction [CYP3A4 protein results in increased oxidation of 7-benzyloxy-4-trifluoromethylcoumarin] (PMID 19299527)
